Automatic matches of the figure's words to Homo sapiens gene names (unchecked): CCS, SOD1, ATOX1, ATP7A, ATP7B, SLC31A1, COX17, SCO1, COX11
Automatic matches of the figure's words to Mus musculus gene names (unchecked): Ccs, Sod1, Atox1, Atp7a, Slc31a1, Cox17, Sco1, Cox11

Caption: Summary of the pathways that mediate cellular Cu metabolism. Extracellular Cu2+ is reduced by the reductase STEAP to Cu+, which is transported into the cell by the Cu transporter CTR1, where it is delivered to cytosolic Cu chaperones such as CCS and SOD1 and then delivered to specific subcellular compartments such as the mitochondria, TGN, and nucleus. In the mitochondria, Cu is involved in the respiratory chain and redox pathways via binding to CCO. In the mitochondrial intermembrane space, COX17 binds to and delivers Cu to either SCO1 or COX11, which transfers Cu to the cytochrome oxidase subunit. In the nucleus, Cu can bind to transcription factors and drive gene expression. Finally, in the TGN the Cu+-ATPase transporters ATP7A and ATP7B transfer Cu from the cytosol to the TGN lumen, where it activates Cu-dependent enzymes in the secretory pathway. When cytosolic Cu levels are high, ATP7A and ATP7B exit the TGN and facilitate Cu export. Created with BioRender. ATOX1, antioxidant 1 copper chaperone; ATP7A and ATP7B, ATPase copper transporter 7A and 7B, respectively; CCO, cytochrome c oxidase; CCS, copper chaperone for superoxide dismutase; COX17 cytochrome c oxidase copper chaperone 17, COX11 cytochrome c oxidase copper chaperone 11, SCO1 synthesis of cytochrome c oxidase 1, SOD1 superoxide dismutase 1, STEAP the six-transmembrane epithelial antigen of the prostate, SLC31A1 solute carrier family 31 member 1, TGN trans-Golgi network
Paper: Copper homeostasis and cuproptosis in health and disease. Liyun Chen, et al. Signal Transduct Target Ther. 2022;7:378. PMC9681860, F1
Pathway figure: Copper homeostasis and cuproptosis in health and disease
